Candidate Homo sapiens genes, from OCR of the figure and alias matching: PDHA1, APC, SUCNR1, NLRP3

Caption: Succinic acid metabolism inducing inflammation activation. Succinic acid/SUCNR1 is the central role in APC, microgphage activation in different inflammation signal pathway including activating HIF-1α, NLRP3 inflammasome
Paper: The spatiotemporal dynamic evolution of post-stroke neuroinflammation: energy metabolism mechanisms of acute response and chronic progression. Yating Du, et al. Front Pharmacol. 2026 Feb 24;17(NA). PMC12971687, F3
Pathway figure: Succinic acid metabolism inducing inflammation activation
